Candidate Homo sapiens genes, from OCR of the figure and alias matching: HAS1

Caption: Overview of biosynthetic routes to biopolymers. The main steps in the microbial biosynthetic routes for cellulose, alginate, chitin, chitosan, and hyaluronan from glucose are briefly depicted. The solid arrow represents an enzymatic step, and the broken arrow represents a multistep pathway that includes a number of enzymatic steps. The yellow circle represents the starting material, glucose; gray circles represent intermediate metabolites; red circles represent a sugar nucleotide; and blue, orange, purple, and green circles represent product biopolymer molecules. Abbreviations used are as follows: AcCoA, acetyl coenzyme-A; BC, bacterial cellulose; F6P, fructose 6-phosphate; G1P, glucose 1-phosphate; G6P, glucose 6-phosphate; GDP-Man, GDP-mannose; GDP-ManA, GDP-mannuronic acid; GlcN-6-P, glucosamine 6-phosphate; GlcNAc-1-P, N-acetylglucosamine 1-phosphate; GlcNAc-6-P, N-acetylglucosamine 6-phosphate; M1P, mannose 1-phosphate; M6P, mannose 6-phosphate; OAA, oxaloacetate; TCA, tricarboxylic acid; UDP-Glc, UDP-glucose; UDP-GlcNAc, UDP-N-acetylglucosamine; UDP-GlcUA, UDP-glucuronic acid.
Paper: Synthetic biology strategies for improving microbial synthesis of “green” biopolymers. Lisa A. Anderson, et al. J Biol Chem. 2018 Apr 6;293(14):5053-5061. PMC5892568, Figure 2
Pathway figure: Overview of biosynthetic routes to biopolymers
